MNXR171555: reaction in the MetaNetX namespace

Reaction: 2 H(+) + (S)-(-)-citronellate + NADPH = NADP(+) + (S)-(-)-citronellal + H2O
Mass and charge balanced.
Compounds:
- H(+) (MNXM1; mnx:PROTON), H, charge 1, SMILES [H+]
- (S)-(-)-citronellate (MNXM31699; chebi:143914), C10H17O2, charge -1, SMILES CC(C)=CCC[C@H](C)CC(=O)[O-]
- NADPH (MNXM738702; chebi:57783), C21H26N7O17P3, charge -4, SMILES NC(=O)C1=CN([C@@H]2O[C@H](COP(=O)([O-])OP(=O)([O-])OC[C@H]3O[C@@H](N4C=NC5=C4N=CN=C5N)[C@H](OP(=O)([O-])[O-])[C@@H]3O)[C@@H](O)[C@H]2O)C=CC1
- NADP(+) (MNXM5; chebi:58349), C21H25N7O17P3, charge -3, SMILES NC(=O)C1=CC=C[N+]([C@@H]2O[C@H](COP(=O)([O-])OP(=O)([O-])OC[C@H]3O[C@@H](N4C=NC5=C4N=CN=C5N)[C@H](OP(=O)([O-])[O-])[C@@H]3O)[C@@H](O)[C@H]2O)=C1
- (S)-(-)-citronellal (MNXM6560; chebi:368), C10H18O, charge 0, SMILES CC(C)=CCC[C@H](C)CC=O
- H2O (WATER; mnx:WATER), H2O, charge 0, SMILES [H]O[H]

The same reaction in each source database:
- Rhea 60740: (S)-(-)-citronellal + NADP(+) + H2O = (S)-(-)-citronellate + NADPH + 2 H(+)
